# (-)-Drimenol
KEGG compound C19743
Also called: Drimenol; Drim-7-en-11-ol

Properties:
* Formula: C15H26O
* Exact mass: 222.1984
* Mol weight: 222.37

Reactions:
* trans,trans-Farnesyl diphosphate + H2O <=> (-)-Drimenol + Diphosphate (R09628, EC 4.2.3.194)
* (-)-Drimenol + [Reduced NADPH---hemoprotein reductase] + Oxygen <=> Drimendiol + [Oxidized NADPH---hemoprotein reductase] + H2O (R12010, EC 1.14.14.72)

Classification:
* Lipids > PR  Prenol lipids > PR01 Isoprenoids > PR0103 C15 isoprenoids (sesquiterpenes) > PR010337 Drimane sesquiterpenoids
* Phytochemical compounds > Terpenoids > Sesquiterpenoids (C15) > Others

Cross-references:
* CAS: 468-68-8
* PubChem: 135626210
* LIPIDMAPS: LMPR0103370001
* KNApSAcK: C00020282
